negative regulator for alginate biosynthesis MucB (mucB, PA0764); also called algN

Organism: Pseudomonas aeruginosa PAO1
Location: Periplasmic
General function: regulation of polysaccharide biosynthetic process